SUMO1P1
Organism: Homo sapiens
Identifier: G2XKQ0
Protein name: Small ubiquitin-related modifier 5

Regulation collected from pathway and interaction resources:
- FOXP3 (Forkhead box protein P3) regulates transcription of SUMO1P1 [HTRIdb; PMID 20554955]
- Binding partners, no direction known: FKBP6 [HINT, IntAct; PMID 25910212, 25416956]

Intercellular roles and location: intracellular